Organism: Corynebacterium diphtheriae (strain ATCC 700971 / NCTC 13129 / Biotype gravis)

Sub-pathway: pyridoxal 5'-phosphate from pyridoxal
Step 1 of 1: Pyridoxal kinase PdxY, gene pdxY (DIP1715), UniProt Q6NG19, EC 2.7.1.35
  pyridoxal + ATP = pyridoxal 5'-phosphate + ADP + H(+) [RHEA:10224]
  Cofactors: Mg(2+)
  Function: Pyridoxal kinase involved in the salvage pathway of pyridoxal 5'-phosphate (PLP). Catalyzes the phosphorylation of pyridoxal to PLP.
  Evidence for the pathway: by sequence model

Pathway: pyridoxal 5'-phosphate salvage (cofactor metabolism) in Corynebacterium diphtheriae (strain ATCC 700971 / NCTC 13129 / Biotype gravis).
